Effects of NAA on the Tuberous Root Yield and Quality of Rehmannia glutinosa and Its Regulatory Mechanism by Transcriptome and Metabolome Profiling
The Effects of NAA on the Tuberous Root Yield and Quality of Rehmannia glutinosa and Its Regulatory Mechanism by Transcriptome and Metabolome Profiling. Jianjun Li, et al. Curr Issues Mol Biol. 2022 Aug;44(8):3291-3311. PMC9394425, F6

Regulation of DEGs on DAMs via metabolic pathways. (a) Regulation of DEGs on DAMs (p-coumaraldehyde and sinapoyl aldehyde) in Phenylpropanoid biosynthesis (). +: up-regulated. −: down-regulated. 4CL: 4-coumarate-CoA ligase (F01_transcript_33286) (EC 6.2.1.12). CCoAOMT: caffeoyl-CoA O-methyltransferase (F01_transcript_54233, F01_transcript_88383) (EC 2.1.1.104). (b) Regulation of DEGs on catalpol in its biosynthesis pathway. DXS: 1-deoxy-D-xylulose-5-phosphate synthase (F01_transcript_5757). HDS: 4-hydroxy-3-methylbut-2-en-1-yl diphosphate synthase (F01_transcript_57791, F01_transcript_31770). G10H: Geraniol 8-hydroxylase (F01_transcript_15068, F01_transcript_15201). UGT: UDP-glucosyltransferase (F01_transcript_57913. F01_transcript_99377, F01_transcript_55308). SQM: Squalene monooxygenase (F01_transcript_53548). CPR: cytochrome P450 reductase (F01_transcript_23455, F01_transcript_65819). Heat maps: Differential expressions of DEGs between CGs (CG1-CG3) and NTs (NT1-NT3).
